Graphical representation of the regulation mechanism underlying ABC variant rs4810856 and CRC risk
Genome-wide enhancer-gene regulatory maps link causal variants to target genes underlying human cancer risk. Pingting Ying, et al. Nat Commun. 2023;14(NA):5958. PMC10520073, F7

Firstly, we leveraged ABC model to establish genome-wide regulatory maps genes across 20 cancer types by integrating large-scale multi-omics data including chromatin accessibility (ATAC-seq or DNase-seq), histone modifications (H3K27ac ChIP-seq), and chromatin interaction (Hi-C). We further characterized the functional characteristics of ABC variants based on genomic distribution, functional annotation and GWAS enrichment. Meanwhile, pathway analysis, mutation landscape, immune infiltration and drug response were integrated to the effects of ABC genes in tumorigenesis and clinical application. Mechanistically, we systematically screened ABC variants associated with CRC risk in 17,789 cases and 19,951 controls using GWAS chip data and independently validated in a large-scale population consisting of 6024 cases and 10,022 controls. We identified an ABC regulatory variant rs4810856 that is significantly associated with an increased risk of CRC (OR = 1.11, 95%CI = 1.05–1.16, P = 4.02×10-5). Mechanistically, the ABC variant acted as an allele-specific enhancer mediated by TF ZEB1 to distally facilitate expression of PREX1, CSE1L and STAU1, which synergistically activated p-AKT signaling to drive CRC cell proliferation. The graph was created with BioRender.com.

Candidate Homo sapiens genes, from OCR of the figure and alias matching: TF, PREX1, ZEB1, CSE1L, STAU1, PTEN
